Automatic matches of the figure's words to Homo sapiens gene names (unchecked): CYBA, CYBB, DUOX1, DUOX2, NCF1, NCF2, NCF4, NOX1, NOX3, NOX4, NOX5, RAC1, DECR1, NFKB1, FOS, FOSB, JUN, JUNB, JUND, CREB1, CREB3, CREB5, CREB3L1, CREB3L2, CREB3L3, CREB3L4, CREM, ATF1, ATF2, CXCL10, CXCL11, CXCL12, CXCL13, CXCL14, CXCL9, PF4, CXCL1, CXCL2, CXCL3, CXCL5, CXCL6, CXCL8, PPBP

Caption: Signaling pathway of angiotensin-II type 1 leading to superoxide production. AT1R: angiotensin-II type 1 receptor, NADPH: nicotinamide adenine dinucleotide, CREB: cAMP response element binding protein, and NO: nitric oxide.
Paper: Candesartan Mediated Amelioration of Cisplatin-Induced Testicular Damage Is Associated with Alterations in Expression Patterns of Nephrin and Podocin. Noritoshi Enatsu, et al. Biomed Res Int. 2015;2015:273784. PMC4619786, F8
Pathway figure: Signaling pathway of angiotensin-II type 1 leading to superoxide production
